Reaction: L-proline [side 1] + Na(+) [side 1] + glycine [side 2] = L-proline [side 2] + Na(+) [side 2] + glycine [side 1]
Mass and charge balanced. Transport between compartments.

The same reaction in each source database:
- BiGG: Sodium [cytosol] + L-Proline [cytosol] + Glycine [extracellular] = Glycine [cytosol] + Sodium [extracellular] + L-Proline [extracellular]
- VMH: Sodium [extracellular] + Glycine [cytosol] + L-proline [extracellular] => Sodium [cytosol] + Glycine [extracellular] + L-proline [cytosol]

Names: Y+LAT2 Utilized transport

Source identifiers: BiGG r1822, VMH r1822
MetaNetX MNXR105744
